Candidate Homo sapiens genes, from OCR of the figure and alias matching: PARP1, PARP2

Caption: Pathways of necrosis. Necrosis can be elicited by a wide range of stimuli. Activation of DRs such as Fas and TNFR or cellular stresses induces the interaction and activation of the kinases RIP1 and RIP3. Necrotic death stimuli can also activate PARP-1, which can potentially induce necrosis either through activation of the RIP kinases or another signaling pathway. Activation of necrosis by RIP1/RIP3 and PARP-1 is thought to occur through cathepsin release, increased ROS production, ATP depletion, and calpain activation. Necrostatin 1 is a small molecule inhibitor of RIP1
Paper: Strange attractors: DAMPs and autophagy link tumor cell death and immunity. W Hou, et al. Cell Death Dis. 2013 Dec;4(12):e966. PMC3877563, F2
Pathway figure: Pathways of necrosis
